Pathway figure: Aging-Induced Impairment of Vascular Function: Mitochondrial Redox Contributions and Physiological/Clinical Implications
Paper: Aging-Induced Impairment of Vascular Function: Mitochondrial Redox Contributions and Physiological/Clinical Implications. Evan Paul Tracy, et al. Antioxid Redox Signal.  October 20, 2021;35(12):974-1015. PMC8905248, F2

Caption: Flow-mediated dilation pathway with mitochondrial contributions and effects of aging and ROS/RNS. 1. Flow-induced shear stress activates mechanosensitive endothelial TRPV4 channels, allowing for calcium entry, which activates basal membrane SKCa and IKCa, causing potassium efflux and hyperpolarization that along with calcium can spread to the VSM cell via connexin 40 gap junctions. Potassium in the intercellular space activates the Na+/K+-ATPase and KIR, causing smooth muscle hyperpolarization. Hyperpolarization is amplified by contributions from BKCa, KV, and KATP. Taken together, the hyperpolarization signal inhibits the VGCC from transporting calcium into the cell, reducing intracellular calcium and inducing vasodilation. In youth, the initial calcium signal activates eNOS to produce nitric oxide, which causes VSM cell relaxation via production of cGMP, activation of potassium channels, and stimulation of cGMP-dependent protein kinases that activate myosin light chain kinase phosphatase. In aging, eNOS is downregulated and dysfunctional and instead shear stress induces production of hydrogen peroxide that activates potassium channels to induce hyperpolarization-mediated vasodilation. 2. RBCs contribute to hypoxic vasodilatory response by production of nitric oxide from RBC-NOS and ATP traversal through pannexin 1 to activate endothelial purinergic (P2y) receptors, increasing intracellular calcium and activation of eNOS to produce nitric oxide. In aging, reduced deformability of RBCs leads to reduced contribution of this pathway toward vasodilation. 3. Mitochondrial depolarization caused by activation of mitochondrial KATP channels induces ROS mediated alterations of ryanodine receptors on the nearby endoplasmic reticulum, which leads to the release of calcium sparks. Calcium sparks activate the BKCa channel, causing hyperpolarization, inhibition of VGCC, reduced intracellular calcium, and vasodilation. Overall, sedentary aging and oxidative stress reduce FMD efficacy. BKCa, calcium-dependent large conductance potassium channels; eNOS, endothelial nitric oxide synthase; FMD, flow-mediated dilation; IKCa, calcium sensitive intermediate conductance potassium channels; KATP, ATP sensitive potassium channels; KIR, inward rectifying potassium channels; Kv, voltage-gated potassium channels; RBC, red blood cell; RBC-NOS, red blood cell nitric oxide synthase; RNS, reactive nitrogen species; SKCa, calcium sensitive small conductance potassium channels; TRPV4, transient receptor potential vanilloid type 4 channel; VGCC, voltage-gated calcium channels; VSM, vascular smooth muscle. Figure created with BioRender.com
